Ppara, peroxisome proliferator activated receptor alpha (Mus musculus)
============================================================

Lipid-related gene in the LIPID MAPS Proteome Database (LMP002551). Gene ID 19013. UniProt P23204.

Synonyms: 4933429D07Rik; AW742785; Nr1c1; PPAR-alpha; PPARalpha; Ppar
Alternate names: peroxisome proliferator-activated receptor alpha; nuclear receptor subfamily 1 group C member 1
Map Location: 15 E2 15 40.42 cM
Disease: Note=Peroxisome proliferators are a diverse group of chemicals that include hypolipidaemic drugs, herbicides and industrial plasticisers. Administration of these chemicals to rodents results in the dramatic proliferation of hepatic peroxisomes as well as liver hyperplasia.
Function: Ligand-activated transcription factor. Key regulator of lipid metabolism. Activated by the endogenous ligand 1-palmitoyl- 2-oleoyl-sn-glycerol-3-phosphocholine (16:0/18:1-GPC). Activated by oleylethanolamide, a naturally occurring lipid that regulates satiety. Receptor for peroxisome proliferators such as hypolipidemic drugs and fatty acids. Regulates the peroxisomal beta-oxidation pathway of fatty acids. Functions as transcription activator for the ACOX1 and P450 genes. Transactivation activity requires heterodimerization with RXRA and is antagonized by NR2C2. May be required for the propagation of clock information to metabolic pathways regulated by PER2. {ECO:0000269 PubMed:12955147, ECO:0000269 PubMed:19646743, ECO:0000269 PubMed:20159955}.
Similarity: Belongs to the nuclear hormone receptor family. NR1 subfamily. {ECO:0000305}.
Similarity: Contains 1 nuclear receptor DNA-binding domain. {ECO:0000255 PROSITE-ProRule:PRU00407}.
Subcellular Location: Nucleus {ECO:0000255 PROSITE- ProRule:PRU00407, ECO:0000269 PubMed:20159955}.
Subunit: Heterodimer; with RXRA. This heterodimerization is required for DNA binding and transactivation activity. Interacts with NCOA3 coactivator. Interacts with CITED2; the interaction stimulates its transcriptional activity. Also interacts with PPARBP in vitro. Interacts with AKAP13, LPIN1, PRDM16 and coactivator NCOA6. Interacts with ASXL1 AND ASXL2. Interacts with PER2. {ECO:0000269 PubMed:10788465, ECO:0000269 PubMed:16950137, ECO:0000269 PubMed:18719582, ECO:0000269 PubMed:20159955, ECO:0000269 PubMed:9325263, ECO:0000269 PubMed:9627117}.
Tissue Specificity: Highly expressed in liver, kidney and heart. Very weakly expressed in brain and testis.
KEGG pathways: Non-alcoholic fatty liver disease (NAFLD); cAMP signaling pathway
GO function: DNA binding (IDA); RNA polymerase II core promoter proximal region sequence-specific DNA binding (IEA); RNA polymerase II core promoter proximal region sequence-specific DNA binding transcription factor activity involved in negative regulation of transcription (IEA); RNA polymerase II core promoter proximal region sequence-specific DNA binding transcription factor activity involved in positive regulation of transcription (IEA); RNA polymerase II transcription factor binding transcription factor activity involved in positive regulation of transcription (IDA); drug binding (ISS); ligand-activated sequence-specific DNA binding RNA polymerase II transcription factor activity (IEA); lipid binding (IDA); protein heterodimerization activity (TAS); receptor activity (IDA); sequence-specific DNA binding (IDA); sequence-specific DNA binding transcription factor activity (IMP); steroid hormone receptor activity (TAS); zinc ion binding (IEA)
GO process: behavioral response to nicotine (IEA); circadian regulation of gene expression (IDA); enamel mineralization (IMP); epidermis development (IMP); fatty acid metabolic process (IMP); glucose metabolic process (TAS); heart development (IEA); lipid metabolic process (TAS); lipoprotein metabolic process (IEA); negative regulation of appetite (IMP); negative regulation of blood pressure (IEA); negative regulation of cholesterol storage (IEA); negative regulation of neuron death (IEA); negative regulation of protein binding (IEA); negative regulation of receptor biosynthetic process (IEA); negative regulation of sequestering of triglyceride (IEA); negative regulation of transcription regulatory region DNA binding (IEA); positive regulation of fatty acid oxidation (IMP); positive regulation of gluconeogenesis (IMP); positive regulation of transcription from RNA polymerase II promoter (IDA); positive regulation of transcription, DNA-templated (IMP); regulation of cellular ketone metabolic process by positive regulation of transcription from RNA polymerase II promoter (IEA); regulation of circadian rhythm (IDA); regulation of fatty acid metabolic process (IMP); regulation of gene expression (IMP); regulation of glycolytic by positive regulation of transcription from RNA polymerase II promoter (IEA); regulation of lipid transport by positive regulation of transcription from RNA polymerase II promoter (IEA); regulation of transcription, DNA-templated (TAS); response to hypoxia (IEA); response to insulin (IEA); wound healing (IMP)
GO component: nucleoplasm (TAS); nucleus (TAS)
Domains: Nuclear hormone receptor, ligand-binding; Nuclear hormone receptor, ligand-binding, core; Peroxisome proliferator-activated receptor; Peroxisome proliferator-activated receptor, alpha; Steroid hormone receptor; Zinc finger, NHR/GATA-type; Zinc finger, nuclear hormone receptor-type